Arsenic (part 7 of 41)
Homo sapiens, Comparative Toxicogenomics Database, MeSH D001151

- [[sodium arsenite results in increased abundance of Arsenic] co-treated with [manganese chloride results in increased abundance of Manganese]] results in decreased expression of CAV2 mRNA (PMID 39836092)
- [sodium arsenite results in increased abundance of Arsenic] which results in decreased expression of CAV2 mRNA (PMID 39836092)
- [sodium arsenite results in increased abundance of Arsenic] which results in increased expression of CBLB mRNA (PMID 39836092)
- [sodium arsenite results in increased abundance of Arsenic] which results in increased expression of CBLL1 mRNA (PMID 39836092)
- [[sodium arsenite results in increased abundance of Arsenic] co-treated with [manganese chloride results in increased abundance of Manganese]] results in increased expression of CBR1 mRNA (PMID 39836092)
- [sodium arsenite results in increased abundance of Arsenic] which results in increased expression of CBR1 mRNA (PMID 39836092)
- [sodium arsenite results in increased abundance of Arsenic] which results in increased expression of CBR3 mRNA (PMID 39836092)
- [sodium arsenate results in increased abundance of Arsenic] which results in decreased expression of CBR4 mRNA (PMID 32525701)
- [sodium arsenite results in increased abundance of Arsenic] which results in decreased expression of CBR4 mRNA (PMID 39836092)
- CBS gene polymorphism affects the metabolism of Arsenic (PMID 20670920)
- CBS gene polymorphism affects the susceptibility to Arsenic (PMID 20670920)
- CBS gene SNP affects the metabolism of Arsenic (PMID 20600216)
- [sodium arsenite results in increased abundance of Arsenic] which results in decreased expression of CBS mRNA (PMID 39836092)
- [[sodium arsenite results in increased abundance of Arsenic] co-treated with [manganese chloride results in increased abundance of Manganese]] results in increased expression of CBX4 mRNA (PMID 39836092)
- [sodium arsenite results in increased abundance of Arsenic] which results in increased expression of CBX4 mRNA (PMID 39836092)
- [[sodium arsenite results in increased abundance of Arsenic] co-treated with [manganese chloride results in increased abundance of Manganese]] results in increased expression of CBX6 mRNA (PMID 39836092)
- [sodium arsenite results in increased abundance of Arsenic] which results in increased expression of CBX6 mRNA (PMID 39836092)
- [sodium arsenite results in increased abundance of Arsenic] which results in decreased expression of CCAR2 mRNA (PMID 39836092)
- [[sodium arsenite results in increased abundance of Arsenic] co-treated with [manganese chloride results in increased abundance of Manganese]] results in decreased expression of CCBE1 mRNA (PMID 39836092)
- [sodium arsenite results in increased abundance of Arsenic] which results in decreased expression of CCBE1 mRNA (PMID 39836092)
- [[sodium arsenite results in increased abundance of Arsenic] co-treated with [manganese chloride results in increased abundance of Manganese]] results in decreased expression of CCDC136 mRNA (PMID 39836092)
- [[sodium arsenite results in increased abundance of Arsenic] co-treated with [manganese chloride results in increased abundance of Manganese]] results in decreased expression of CCDC14 mRNA (PMID 39836092)
- [[sodium arsenite results in increased abundance of Arsenic] co-treated with [manganese chloride results in increased abundance of Manganese]] results in decreased expression of CCDC144NL-AS1 mRNA (PMID 39836092)
- [sodium arsenite results in increased abundance of Arsenic] which results in decreased expression of CCDC150 mRNA (PMID 39836092)
- [sodium arsenate results in increased abundance of Arsenic] which results in decreased expression of CCDC3 mRNA (PMID 32525701)
- [[sodium arsenite results in increased abundance of Arsenic] co-treated with [manganese chloride results in increased abundance of Manganese]] results in increased expression of CCDC43 mRNA (PMID 39836092)
- [sodium arsenite results in increased abundance of Arsenic] which results in increased expression of CCDC43 mRNA (PMID 39836092)
- [[sodium arsenite results in increased abundance of Arsenic] co-treated with [manganese chloride results in increased abundance of Manganese]] results in increased expression of CCDC59 mRNA (PMID 39836092)
- [sodium arsenite results in increased abundance of Arsenic] which results in increased expression of CCDC59 mRNA (PMID 39836092)
- [sodium arsenite results in increased abundance of Arsenic] which results in increased expression of CCDC6 mRNA (PMID 39836092)
- [sodium arsenate results in increased abundance of Arsenic] which results in decreased expression of CCDC74A mRNA (PMID 32525701)
- [[sodium arsenite results in increased abundance of Arsenic] co-treated with [manganese chloride results in increased abundance of Manganese]] results in decreased expression of CCDC74A mRNA (PMID 39836092)
- [sodium arsenite results in increased abundance of Arsenic] which results in decreased expression of CCDC74A mRNA (PMID 39836092)
- [sodium arsenate results in increased abundance of Arsenic] which results in decreased expression of CCDC74B mRNA (PMID 32525701)
- [[sodium arsenite results in increased abundance of Arsenic] co-treated with [manganese chloride results in increased abundance of Manganese]] results in decreased expression of CCDC74B mRNA (PMID 39836092)
- [sodium arsenite results in increased abundance of Arsenic] which results in decreased expression of CCDC74B mRNA (PMID 39836092)
- [[sodium arsenite results in increased abundance of Arsenic] co-treated with [manganese chloride results in increased abundance of Manganese]] results in increased expression of CCDC77 mRNA (PMID 39836092)
- [sodium arsenite results in increased abundance of Arsenic] which results in increased expression of CCDC77 mRNA (PMID 39836092)
- [[sodium arsenite results in increased abundance of Arsenic] co-treated with [manganese chloride results in increased abundance of Manganese]] results in decreased expression of CCDC85A mRNA (PMID 39836092)
- [sodium arsenite results in increased abundance of Arsenic] which results in decreased expression of CCDC85A mRNA (PMID 39836092)
- [[sodium arsenite results in increased abundance of Arsenic] co-treated with [manganese chloride results in increased abundance of Manganese]] results in increased expression of CCDC86 mRNA (PMID 39836092)
- [sodium arsenite results in increased abundance of Arsenic] which results in increased expression of CCDC86 mRNA (PMID 39836092)
- [[sodium arsenite results in increased abundance of Arsenic] co-treated with [manganese chloride results in increased abundance of Manganese]] results in decreased expression of CCDC88A mRNA (PMID 39836092)
- [sodium arsenite results in increased abundance of Arsenic] which results in decreased expression of CCDC88A mRNA (PMID 39836092)
- [[sodium arsenite results in increased abundance of Arsenic] co-treated with [manganese chloride results in increased abundance of Manganese]] results in decreased expression of CCDC92 mRNA (PMID 39836092)
- [sodium arsenite results in increased abundance of Arsenic] which results in decreased expression of CCDC92 mRNA (PMID 39836092)
- [Arsenic co-treated with Fluorides] results in decreased expression of CCL1 mRNA (PMID 19962721)
- [Arsenic co-treated with Fluorides] results in decreased expression of CCL18 mRNA (PMID 19962721)
- [Arsenic co-treated with Fluorides] results in decreased expression of CCL19 mRNA (PMID 19962721)
- CCL2 polymorphism results in increased susceptibility to Arsenic (PMID 18022660)
- [sodium arsenite results in increased abundance of Arsenic] which results in increased expression of CCL2 mRNA (PMID 36669534)
- [sodium arsenate results in increased abundance of Arsenic] which results in decreased expression of CCL20 mRNA (PMID 32525701)
- [Arsenic co-treated with Fluorides] results in decreased expression of CCL21 mRNA (PMID 19962721)
- CCL22 mRNA results in decreased susceptibility to Arsenic (PMID 17976673)
- [Arsenic results in increased abundance of Cacodylic Acid] which affects the expression of CCL26 mRNA (PMID 28793237)
- [Arsenic results in increased abundance of Arsenicals] which affects the expression of CCL7 mRNA (PMID 28793237)
- [sodium arsenite results in increased abundance of Arsenic] which results in decreased expression of CCM2 mRNA (PMID 39836092)
- [[sodium arsenite results in increased abundance of Arsenic] co-treated with [manganese chloride results in increased abundance of Manganese]] results in increased expression of CCN2 mRNA (PMID 39836092)
- [sodium arsenite results in increased abundance of Arsenic] which results in increased expression of CCN2 mRNA (PMID 39836092)
- [Arsenic co-treated with Iron] results in decreased expression of CCNA2 mRNA (PMID 31739468)
- [[sodium arsenite results in increased abundance of Arsenic] co-treated with [manganese chloride results in increased abundance of Manganese]] results in decreased expression of CCNA2 mRNA (PMID 39836092)
- Silybin inhibits the reaction [Arsenic results in increased expression of CCNB1] (PMID 25868784)
- [sodium arsenite results in increased abundance of Arsenic] which results in increased expression of CCNB1 protein (PMID 36162444)
- [Zinc Acetate results in increased abundance of Zinc] inhibits the reaction [[sodium arsenite results in increased abundance of Arsenic] which results in increased expression of CCNB1 protein] (PMID 36162444)
- [[sodium arsenite results in increased abundance of Arsenic] co-treated with [manganese chloride results in increased abundance of Manganese]] results in increased expression of CCNC mRNA (PMID 39836092)
- [sodium arsenite results in increased abundance of Arsenic] which results in increased expression of CCNC mRNA (PMID 39836092)
- Arsenic inhibits the reaction [Estradiol results in increased expression of CCND1 protein] (PMID 33047385)
- Calcitriol inhibits the reaction [[sodium arsenite results in increased abundance of Arsenic] which results in increased expression of CCND1 mRNA] (PMID 36504884)
- Calcitriol inhibits the reaction [[sodium arsenite results in increased abundance of Arsenic] which results in increased expression of CCND1 protein] (PMID 36504884)
- CCND1 promoter affects the susceptibility to Arsenic (PMID 29103775)
- CXCL8 protein affects the reaction [[sodium arsenite results in increased abundance of Arsenic] which affects the expression of CCND1 protein] (PMID 33396024)
- ERBB2 protein affects the reaction [[sodium arsenite results in increased abundance of Arsenic] which affects the expression of CCND1 protein] (PMID 33396024)
- Genistein affects the reaction [ERBB2 protein affects the reaction [[sodium arsenite results in increased abundance of Arsenic] which affects the expression of CCND1 protein]] (PMID 33396024)
- Genistein affects the reaction [[sodium arsenite results in increased abundance of Arsenic] which affects the expression of CCND1 protein] (PMID 33396024)
- [Genistein co-treated with Lapatinib] affects the reaction [[sodium arsenite results in increased abundance of Arsenic] which affects the expression of CCND1 protein] (PMID 33396024)
- Lapatinib affects the reaction [CXCL8 protein affects the reaction [[sodium arsenite results in increased abundance of Arsenic] which affects the expression of CCND1 protein]] (PMID 33396024)
- LY 290042 affects the reaction [CXCL8 protein affects the reaction [[sodium arsenite results in increased abundance of Arsenic] which affects the expression of CCND1 protein]] (PMID 33396024)
- LY 290042 affects the reaction [[sodium arsenite results in increased abundance of Arsenic] which affects the expression of CCND1 protein] (PMID 33396024)
- reparixin affects the reaction [[sodium arsenite results in increased abundance of Arsenic] which affects the expression of CCND1 protein] (PMID 33396024)
- [Silybin co-treated with Arsenic] results in decreased expression of CCND1 protein (PMID 25868784)
- [[sodium arsenite results in increased abundance of Arsenic] co-treated with [manganese chloride results in increased abundance of Manganese]] results in increased expression of CCND1 mRNA (PMID 39836092)
- [sodium arsenite results in increased abundance of Arsenic] which affects the expression of CCND1 protein (PMID 33396024)
- [sodium arsenite results in increased abundance of Arsenic] which results in increased expression of CCND1 mRNA (PMID 36504884, 39818140, 39836092)
- [sodium arsenite results in increased abundance of Arsenic] which results in increased expression of CCND1 protein (PMID 36504884)
- stattic affects the reaction [[sodium arsenite results in increased abundance of Arsenic] which affects the expression of CCND1 protein] (PMID 33396024)
- U 0126 affects the reaction [CXCL8 protein affects the reaction [[sodium arsenite results in increased abundance of Arsenic] which affects the expression of CCND1 protein]] (PMID 33396024)
- U 0126 affects the reaction [[sodium arsenite results in increased abundance of Arsenic] which affects the expression of CCND1 protein] (PMID 33396024)
- [Silybin co-treated with Arsenic] results in decreased expression of CCND3 protein (PMID 25868784)
- [sodium arsenite results in increased abundance of Arsenic] which results in decreased expression of CCNE1 mRNA (PMID 39836092)
- [[sodium arsenite results in increased abundance of Arsenic] co-treated with [manganese chloride results in increased abundance of Manganese]] results in decreased expression of CCNE2 mRNA (PMID 39836092)
- [sodium arsenite results in increased abundance of Arsenic] which results in decreased expression of CCNE2 mRNA (PMID 39836092)
- [[sodium arsenite results in increased abundance of Arsenic] co-treated with [manganese chloride results in increased abundance of Manganese]] results in decreased expression of CCNG2 mRNA (PMID 39836092)
- [sodium arsenite results in increased abundance of Arsenic] which results in decreased expression of CCNG2 mRNA (PMID 39836092)
- [[sodium arsenite results in increased abundance of Arsenic] co-treated with [manganese chloride results in increased abundance of Manganese]] results in increased expression of CCNJ mRNA (PMID 39836092)
- [sodium arsenite results in increased abundance of Arsenic] which results in increased expression of CCNJ mRNA (PMID 39836092)
- [sodium arsenate results in increased abundance of Arsenic] which results in increased expression of CCNJL mRNA (PMID 32525701)
- [sodium arsenite results in increased abundance of Arsenic] which results in decreased expression of CCNL2 mRNA (PMID 39836092)
- [Arsenic co-treated with Fluorides] results in decreased expression of CCR1 mRNA (PMID 19962721)
- [Arsenic co-treated with Fluorides] results in decreased expression of CCR2 mRNA (PMID 19962721)
- [[sodium arsenite results in increased abundance of Arsenic] co-treated with [manganese chloride results in increased abundance of Manganese]] results in increased expression of CCSAP mRNA (PMID 39836092)
- [sodium arsenite results in increased abundance of Arsenic] which results in increased expression of CCSAP mRNA (PMID 39836092)
- [[sodium arsenite results in increased abundance of Arsenic] co-treated with [manganese chloride results in increased abundance of Manganese]] results in increased expression of CCT4 mRNA (PMID 39836092)
- [[sodium arsenite results in increased abundance of Arsenic] co-treated with [manganese chloride results in increased abundance of Manganese]] results in decreased expression of CD109 mRNA (PMID 39836092)
- [sodium arsenite results in increased abundance of Arsenic] which results in decreased expression of CD109 mRNA (PMID 39836092)
- [sodium arsenate results in increased abundance of Arsenic] which results in decreased expression of CD14 mRNA (PMID 32525701)
- [Arsenic results in increased abundance of Cacodylic Acid] which affects the expression of CD1A mRNA (PMID 28793237)
- [sodium arsenate results in increased abundance of Arsenic] which results in increased expression of CD2 mRNA (PMID 32525701)
- [sodium arsenite results in increased abundance of Arsenic] which results in decreased expression of CD200R1 protein (PMID 34952004)
- [[sodium arsenite results in increased abundance of Arsenic] co-treated with [manganese chloride results in increased abundance of Manganese]] results in decreased expression of CD24 mRNA (PMID 39836092)
- [sodium arsenite results in increased abundance of Arsenic] which results in decreased expression of CD24 mRNA (PMID 39836092)
- [[sodium arsenite results in increased abundance of Arsenic] co-treated with [manganese chloride results in increased abundance of Manganese]] results in decreased expression of CD248 mRNA (PMID 39836092)
- [sodium arsenite results in increased abundance of Arsenic] which results in decreased expression of CD248 mRNA (PMID 39836092)
- [sodium arsenite results in increased abundance of Arsenic] which results in increased expression of CD2AP mRNA (PMID 39836092)
- [[sodium arsenite results in increased abundance of Arsenic] co-treated with [manganese chloride results in increased abundance of Manganese]] results in increased expression of CD320 mRNA (PMID 39836092)
- [sodium arsenate results in increased abundance of Arsenic] which results in decreased expression of CD36 mRNA (PMID 32525701)
- [Arsenic co-treated with Fluorides] results in increased expression of CD40 mRNA (PMID 19962721)
- [Arsenic co-treated with Fluorides] results in increased expression of CD40 protein (PMID 19962721)
- [Arsenic co-treated with Fluorides] results in decreased expression of CD40LG mRNA (PMID 19962721)
- [Arsenic co-treated with Fluorides] results in decreased expression of CD40LG protein (PMID 19962721)
- 2-(4-morpholinyl)-8-phenyl-4H-1-benzopyran-4-one inhibits the reaction [CXCL8 protein promotes the reaction [[sodium arsenite results in increased abundance of Arsenic] which results in increased expression of CD44 protein]] (PMID 33396024)
- 2-(4-morpholinyl)-8-phenyl-4H-1-benzopyran-4-one inhibits the reaction [[sodium arsenite results in increased abundance of Arsenic] which results in increased expression of CD44 protein] (PMID 33396024)
- CXCL8 protein promotes the reaction [[sodium arsenite results in increased abundance of Arsenic] which results in increased expression of CD44 protein] (PMID 33396024)
- ERBB2 protein promotes the reaction [[sodium arsenite results in increased abundance of Arsenic] which results in increased expression of CD44 protein] (PMID 33396024)
- [Genistein co-treated with Lapatinib] inhibits the reaction [[sodium arsenite results in increased abundance of Arsenic] which results in increased expression of CD44 protein] (PMID 33396024)
- Genistein inhibits the reaction [ERBB2 protein promotes the reaction [[sodium arsenite results in increased abundance of Arsenic] which results in increased expression of CD44 protein]] (PMID 33396024)
- Lapatinib inhibits the reaction [CXCL8 protein promotes the reaction [[sodium arsenite results in increased abundance of Arsenic] which results in increased expression of CD44 protein]] (PMID 33396024)
- Lapatinib inhibits the reaction [[sodium arsenite results in increased abundance of Arsenic] which results in increased expression of CD44 protein] (PMID 33396024)
- reparixin inhibits the reaction [[sodium arsenite results in increased abundance of Arsenic] which results in increased expression of CD44 protein] (PMID 33396024)
- SNAI1 protein affects the reaction [[sodium arsenite results in increased abundance of Arsenic] which results in increased expression of CD44 protein] (PMID 33396024)
- [sodium arsenite results in increased abundance of Arsenic] which results in increased expression of CD44 protein (PMID 33396024)
- stattic inhibits the reaction [CXCL8 protein promotes the reaction [[sodium arsenite results in increased abundance of Arsenic] which results in increased expression of CD44 protein]] (PMID 33396024)
- stattic inhibits the reaction [[sodium arsenite results in increased abundance of Arsenic] which results in increased expression of CD44 protein] (PMID 33396024)
- U 0126 inhibits the reaction [CXCL8 protein promotes the reaction [[sodium arsenite results in increased abundance of Arsenic] which results in increased expression of CD44 protein]] (PMID 33396024)
- U 0126 inhibits the reaction [[sodium arsenite results in increased abundance of Arsenic] which results in increased expression of CD44 protein] (PMID 33396024)
- [sodium arsenite results in increased abundance of Arsenic] which results in decreased expression of CD46 mRNA (PMID 39836092)
- [sodium arsenite results in increased abundance of Arsenic] which results in decreased expression of CD47 mRNA (PMID 39836092)
- [sodium arsenate results in increased abundance of Arsenic] which results in increased expression of CD68 mRNA (PMID 32525701)
- [[sodium arsenite results in increased abundance of Arsenic] co-treated with [manganese chloride results in increased abundance of Manganese]] results in increased expression of CD68 mRNA (PMID 39836092)
- [[sodium arsenite results in increased abundance of Arsenic] co-treated with [manganese chloride results in increased abundance of Manganese]] results in increased expression of CD82 mRNA (PMID 39836092)
- [[sodium arsenite results in increased abundance of Arsenic] co-treated with [manganese chloride results in increased abundance of Manganese]] results in increased expression of CD83 mRNA (PMID 39836092)
- [sodium arsenite results in increased abundance of Arsenic] which results in increased expression of CD83 mRNA (PMID 39836092)
- [sodium arsenate results in increased abundance of Arsenic] which results in increased expression of CD86 mRNA (PMID 32525701)
- [sodium arsenite results in increased abundance of Arsenic] which results in decreased expression of CD9 mRNA (PMID 39836092)
- [[sodium arsenite results in increased abundance of Arsenic] co-treated with [manganese chloride results in increased abundance of Manganese]] results in decreased expression of CD99 mRNA (PMID 39836092)
- [sodium arsenite results in increased abundance of Arsenic] which results in decreased expression of CD99 mRNA (PMID 39836092)
- [[sodium arsenite results in increased abundance of Arsenic] co-treated with [manganese chloride results in increased abundance of Manganese]] results in decreased expression of CD99L2 mRNA (PMID 39836092)
- [sodium arsenite results in increased abundance of Arsenic] which results in decreased expression of CD99L2 mRNA (PMID 39836092)
- [[sodium arsenite results in increased abundance of Arsenic] co-treated with [manganese chloride results in increased abundance of Manganese]] results in increased expression of CDADC1 mRNA (PMID 39836092)
- [sodium arsenite results in increased abundance of Arsenic] which results in decreased expression of CDC16 mRNA (PMID 39836092)
- [arsenic trichloride results in increased abundance of Arsenic] which results in decreased expression of CDC20 mRNA (PMID 35809665)
- [sodium arsenate results in increased abundance of Arsenic] which results in increased expression of CDC25A mRNA (PMID 32525701)
- [[sodium arsenite results in increased abundance of Arsenic] co-treated with [manganese chloride results in increased abundance of Manganese]] results in increased expression of CDC25A mRNA (PMID 39836092)
- [sodium arsenite results in increased abundance of Arsenic] which results in increased expression of CDC25A mRNA (PMID 39836092)
- [sodium arsenate results in increased abundance of Arsenic] which results in increased expression of CDC25B mRNA (PMID 32525701)
- [[sodium arsenite results in increased abundance of Arsenic] co-treated with [manganese chloride results in increased abundance of Manganese]] results in decreased expression of CDC25B mRNA (PMID 39836092)
- [sodium arsenite results in increased abundance of Arsenic] which results in decreased expression of CDC25B mRNA (PMID 39836092)
- [sodium arsenite results in increased abundance of Arsenic] which results in decreased expression of CDC42BPB mRNA (PMID 39836092)
- [sodium arsenite results in increased abundance of Arsenic] which results in increased expression of CDC42EP2 mRNA (PMID 39836092)
- [[sodium arsenite results in increased abundance of Arsenic] co-treated with [manganese chloride results in increased abundance of Manganese]] results in decreased expression of CDC42EP3 mRNA (PMID 39836092)
- [sodium arsenite results in increased abundance of Arsenic] which results in decreased expression of CDC42EP3 mRNA (PMID 39836092)
- [[sodium arsenite results in increased abundance of Arsenic] co-treated with [manganese chloride results in increased abundance of Manganese]] results in decreased expression of CDC45 mRNA (PMID 39836092)
- [sodium arsenite results in increased abundance of Arsenic] which results in decreased expression of CDC45 mRNA (PMID 39836092)
- [[sodium arsenite results in increased abundance of Arsenic] co-treated with [manganese chloride results in increased abundance of Manganese]] results in decreased expression of CDCA2 mRNA (PMID 39836092)
- [sodium arsenite results in increased abundance of Arsenic] which results in decreased expression of CDCA2 mRNA (PMID 39836092)
- [sodium arsenite results in increased abundance of Arsenic] which results in increased expression of CDCA7 mRNA (PMID 39836092)
- [[sodium arsenite results in increased abundance of Arsenic] co-treated with [manganese chloride results in increased abundance of Manganese]] results in decreased expression of CDCP1 mRNA (PMID 39836092)
- [sodium arsenite results in increased abundance of Arsenic] which results in decreased expression of CDCP1 mRNA (PMID 39836092)
- [sodium arsenite results in increased abundance of Arsenic] which results in increased expression of CDCP2 mRNA (PMID 39836092)
- 2,2',4,4'-tetrabromodiphenyl ether promotes the reaction [[sodium arsenite results in increased abundance of Arsenic] which results in decreased expression of CDH1 mRNA] (PMID 39922519)
- 2-(4-morpholinyl)-8-phenyl-4H-1-benzopyran-4-one inhibits the reaction [CXCL8 protein promotes the reaction [[sodium arsenite results in increased abundance of Arsenic] which results in decreased expression of CDH1 protein]] (PMID 33396024)
- 2-(4-morpholinyl)-8-phenyl-4H-1-benzopyran-4-one inhibits the reaction [[sodium arsenite results in increased abundance of Arsenic] which results in decreased expression of CDH1 mRNA] (PMID 33396024, 39818140)
- 2-(4-morpholinyl)-8-phenyl-4H-1-benzopyran-4-one inhibits the reaction [[sodium arsenite results in increased abundance of Arsenic] which results in decreased expression of CDH1 protein] (PMID 33396024, 39818140)
- CXCL8 protein promotes the reaction [[sodium arsenite results in increased abundance of Arsenic] which results in decreased expression of CDH1 mRNA] (PMID 33396024)
- CXCL8 protein promotes the reaction [[sodium arsenite results in increased abundance of Arsenic] which results in decreased expression of CDH1 protein] (PMID 33396024)
- DNMT3B gene SNP affects the reaction [Arsenic affects the methylation of CDH1 promoter] (PMID 30220071)
- ERBB2 protein promotes the reaction [[sodium arsenite results in increased abundance of Arsenic] which results in decreased expression of CDH1 mRNA] (PMID 33396024)
- ERBB2 protein promotes the reaction [[sodium arsenite results in increased abundance of Arsenic] which results in decreased expression of CDH1 protein] (PMID 33396024)
- [Genistein co-treated with Lapatinib] promotes the reaction [[sodium arsenite results in increased abundance of Arsenic] which results in decreased expression of CDH1 protein] (PMID 33396024)
- Genistein inhibits the reaction [ERBB2 protein promotes the reaction [[sodium arsenite results in increased abundance of Arsenic] which results in decreased expression of CDH1 protein]] (PMID 33396024)
- Genistein inhibits the reaction [[sodium arsenite results in increased abundance of Arsenic] which results in decreased expression of CDH1 mRNA] (PMID 33396024)
- Genistein inhibits the reaction [[sodium arsenite results in increased abundance of Arsenic] which results in decreased expression of CDH1 protein] (PMID 33396024)
- HTRA1 protein inhibits the reaction [Arsenic results in decreased expression of CDH1 protein] (PMID 36861143)
- Lapatinib inhibits the reaction [CXCL8 protein promotes the reaction [[sodium arsenite results in increased abundance of Arsenic] which results in decreased expression of CDH1 mRNA]] (PMID 33396024)
- Lapatinib inhibits the reaction [CXCL8 protein promotes the reaction [[sodium arsenite results in increased abundance of Arsenic] which results in decreased expression of CDH1 protein]] (PMID 33396024)
- Lapatinib inhibits the reaction [[sodium arsenite results in increased abundance of Arsenic] which results in decreased expression of CDH1 mRNA] (PMID 33396024)
- Lapatinib inhibits the reaction [[sodium arsenite results in increased abundance of Arsenic] which results in decreased expression of CDH1 protein] (PMID 33396024)
- LY 290042 inhibits the reaction [CXCL8 protein promotes the reaction [[sodium arsenite results in increased abundance of Arsenic] which results in decreased expression of CDH1 mRNA]] (PMID 33396024)
- LY 290042 inhibits the reaction [CXCL8 protein promotes the reaction [[sodium arsenite results in increased abundance of Arsenic] which results in decreased expression of CDH1 protein]] (PMID 33396024)
- pyrazolanthrone inhibits the reaction [[sodium arsenite results in increased abundance of Arsenic] which results in decreased expression of CDH1 protein] (PMID 33396024)
- reparixin inhibits the reaction [[sodium arsenite results in increased abundance of Arsenic] which results in decreased expression of CDH1 protein] (PMID 33396024)
- SB 203580 inhibits the reaction [[sodium arsenite results in increased abundance of Arsenic] which results in decreased expression of CDH1 mRNA] (PMID 33396024)
